L-valine biosynthesis in Nitratiruptor sp. (strain SB155-2)

Class: Amino-acid biosynthesis

Sub-pathway: L-valine from pyruvate
Step 2 of 4: Ketol-acid reductoisomerase (NADP(+)), gene ilvC (NIS_1161), UniProt A6Q461, EC 1.1.1.86
  (2R)-2,3-dihydroxy-3-methylbutanoate + NADP(+) = (2S)-2-acetolactate + NADPH + H(+) [RHEA:22068]
  (2R,3R)-2,3-dihydroxy-3-methylpentanoate + NADP(+) = (S)-2-ethyl-2-hydroxy-3-oxobutanoate + NADPH + H(+) [RHEA:13493]
  Cofactors: Mg(2+)
  Function: Involved in the biosynthesis of branched-chain amino acids (BCAA). Catalyzes an alkyl-migration followed by a ketol-acid reduction of (S)-2-acetolactate (S2AL) to yield (R)-2,3-dihydroxy-isovalerate. In the isomerase reaction, S2AL is rearranged via a Mg-dependent methyl migration to produce 3-hydroxy-3-methyl-2-ketobutyrate (HMKB). In the reductase reaction, this 2-ketoacid undergoes a metal-dependent reduction by NADPH to yield (R)-2,3-dihydroxy-isovalerate.
  Evidence for the pathway: by sequence model
Step 3 of 4: Dihydroxy-acid dehydratase, gene ilvD (NIS_0126), UniProt A6Q182, EC 4.2.1.9
  (2R)-2,3-dihydroxy-3-methylbutanoate => 3-methyl-2-oxobutanoate + H2O [RHEA:24809]
  (2R,3R)-2,3-dihydroxy-3-methylpentanoate => (S)-3-methyl-2-oxopentanoate + H2O [RHEA:27694]
  Cofactors: [2Fe-2S] cluster, Mg(2+)
  Evidence for the pathway: by sequence model
